Raucaffricine (cpd01406) in ModelSEED biochemistry

formula C27H32N2O8, charge 0, mass 512.0; SMILES C/C=C1/[C@@H](O[C@@H]2O[C@H](CO)[C@@H](O)[C@H](O)[C@H]2O)N2[C@H]3C[C@@H]1C1[C@@H](OC(C)=O)[C@@]4(C[C@@H]12)C3=Nc1ccccc14; InChIKey OSJPGOJPRNTSHP-ICYIRATMSA-N

Synonyms: (16S,17R,19E)-21alpha-(beta-D-glucopyranosyloxy)-1,2-didehydro-2,7-dihydro-7beta,17-cyclosarpagan-17-yl acetate; Vomilenine beta-D-glucoside

KEGG C02074; MetaCyc RAUCAFFRICINE; ChEBI 17400

Formed in:
- UDP-glucose + Vomilenine <=> UDP + H+ + Raucaffricine (rxn04112, EC 2.4.1.219)
- Vomilenine + UDP-GLUCOSE <=> UDP + H+ + Raucaffricine (rxn17568, EC 2.4.1.219)
Consumed in:
- H2O + Raucaffricine <=> D-Glucose + Vomilenine (rxn02631, EC 3.2.1.125)
- H2O + Raucaffricine <=> beta-D-Glucose + Vomilenine (rxn15419, EC 3.2.1.125)
- H2O + Raucaffricine <=> Vomilenine + alpha-D-Glucose (rxn15420, EC 3.2.1.125)